3-(2-hydroxy-4-(1,1-dimethylheptyl)phenyl)-4-(3-hydroxypropyl)cyclohexanol
Macaca mulatta, Comparative Toxicogenomics Database, MeSH C054649

Effects on cell and tissue processes:
- 3-(2-hydroxy-4-(1,1-dimethylheptyl)phenyl)-4-(3-hydroxypropyl)cyclohexanol inhibits the reaction [[Fentanyl results in increased associative learning] which results in increased susceptibility to Nalbuphine] (PMID 27184925)
- 3-(2-hydroxy-4-(1,1-dimethylheptyl)phenyl)-4-(3-hydroxypropyl)cyclohexanol results in decreased behavioral response to cocaine (PMID 31941717)
- 3-(2-hydroxy-4-(1,1-dimethylheptyl)phenyl)-4-(3-hydroxypropyl)cyclohexanol results in decreased behavioral response to pain, in Tail (PMID 26937020)
- Dronabinol promotes the reaction [[Morphine results in increased response to organic substance] inhibits the reaction [3-(2-hydroxy-4-(1,1-dimethylheptyl)phenyl)-4-(3-hydroxypropyl)cyclohexanol results in decreased behavioral response to pain]], in Tail (PMID 26937020)
- [[Morphine co-treated with Dronabinol] results in increased response to organic substance] inhibits the reaction [3-(2-hydroxy-4-(1,1-dimethylheptyl)phenyl)-4-(3-hydroxypropyl)cyclohexanol results in decreased behavioral response to pain], in Tail (PMID 26937020)
- [Morphine results in increased response to organic substance] inhibits the reaction [3-(2-hydroxy-4-(1,1-dimethylheptyl)phenyl)-4-(3-hydroxypropyl)cyclohexanol results in decreased behavioral response to pain], in Tail (PMID 26937020)
- 3-(2-hydroxy-4-(1,1-dimethylheptyl)phenyl)-4-(3-hydroxypropyl)cyclohexanol results in increased cannabinoid signaling pathway (PMID 26937020)
- [3-(2-hydroxy-4-(1,1-dimethylheptyl)phenyl)-4-(3-hydroxypropyl)cyclohexanol results in increased negative regulation of response to drug] which results in decreased susceptibility to Nalbuphine (PMID 27184925)
- 3-(2-hydroxy-4-(1,1-dimethylheptyl)phenyl)-4-(3-hydroxypropyl)cyclohexanol promotes the reaction [Fentanyl results in decreased response to pain] (PMID 29807027)
- 3-(2-hydroxy-4-(1,1-dimethylheptyl)phenyl)-4-(3-hydroxypropyl)cyclohexanol promotes the reaction [Morphine results in decreased response to pain] (PMID 29807027)
